Ipodate
Rattus norvegicus, Comparative Toxicogenomics Database, MeSH D007487

Interactions in context:
- Ipodate inhibits the reaction [Thyroxine results in increased activity of GPD2 protein] (PMID 6723573)
- Ipodate inhibits the reaction [Thyroxine results in increased activity of ODC1 protein] (PMID 6723573)
